A drug

Properties:
* Formula: C38H52N6O2. CH4SO3. xH2O

Efficacy:
* Cerebroprotective, Lipid peroxidation inhibitor

This drug is Tirilazad mesylate (USAN).
KEGG drug D06168
Also called: Tirilazad mesylate hydrate

Classification:
* Anatomical Therapeutic Chemical (ATC) classification > N NERVOUS SYSTEM > N07 OTHER NERVOUS SYSTEM DRUGS > N07X OTHER NERVOUS SYSTEM DRUGS > N07XX Other nervous system drugs > N07XX01 Tirilazad

Comment:
* ATC code: N07XX01
* Chemical structure group: DG01007

Cross-references:
* CAS: 149042-61-5
* PubChem: 47207826
* LigandBox: D06168
